Il4ra: innate immunity interactions
Curated in InnateDB. Organism: Mus musculus.

- Il13ra1 physically associates with Il4ra when stimulated with Il13 (physical association; Il4ra DNA). coimmunoprecipitation, PMID 10409622
- STAT5A physically associates with Il4ra promoter (physical association; Il4ra DNA). electrophoretic mobility supershift assay, T cell, peripheral blood, PMID 18820682
- STAT5B physically associates with Il4ra promoter (physical association; Il4ra DNA). electrophoretic mobility supershift assay, T cell, peripheral blood, PMID 18820682
- Stat5a physically associates with Il4ra promoter (physical association; Il4ra DNA). chromatin immunoprecipitation assay, T cell, spleen, PMID 18820682
- Stat5b physically associates with Il4ra promoter (physical association; Il4ra DNA). chromatin immunoprecipitation assay, T cell, spleen, PMID 18820682